Curated chemical-gene interactions, Comparative Toxicogenomics Database
Organism: Danio rerio

The compound results in decreased expression of mRNA:
- cacna1c (PMID 37418940)

The compound binds to protein:
- esr1 (PMID 36152365)

The compound affects the expression of protein:
- vtg1 (PMID 36152365)

Interactions in context:
- [bisphenol A co-treated with the compound co-treated with bisphenol F co-treated with bisphenol AF] results in decreased expression of ATP2A2A mRNA (PMID 37418940)
- [bisphenol A co-treated with the compound co-treated with bisphenol F co-treated with bisphenol AF] results in decreased expression of CACNA1C mRNA (PMID 37418940)
- [bisphenol A co-treated with the compound co-treated with bisphenol F co-treated with bisphenol AF] results in decreased expression of CACNA1G mRNA (PMID 37418940)
- [bisphenol A co-treated with the compound co-treated with bisphenol F co-treated with bisphenol AF] results in increased expression of CYP19A1B mRNA (PMID 37418940)
- Fulvestrant inhibits the reaction [[bisphenol A co-treated with the compound co-treated with bisphenol F co-treated with bisphenol AF] results in increased expression of CYP19A1B mRNA] (PMID 37418940)
- [bisphenol A co-treated with the compound co-treated with bisphenol F co-treated with bisphenol AF] results in decreased expression of MCU mRNA (PMID 37418940)
- [bisphenol A co-treated with the compound co-treated with bisphenol F co-treated with bisphenol AF] results in decreased expression of SCN5LAB mRNA (PMID 37418940)

Effects on cell and tissue processes:
- the compound affects amino acid metabolic process, in Tissues (PMID 36152365)
- [the compound affects amino acid metabolic process] which affects the abundance of Alanine, in Tissues (PMID 36152365)
- [the compound affects amino acid metabolic process] which affects the abundance of Ornithine, in Tissues (PMID 36152365)
- [the compound affects amino acid metabolic process] which affects the abundance of Phenylalanine, in Tissues (PMID 36152365)
- [the compound affects amino acid metabolic process] which affects the abundance of Valine, in Tissues (PMID 36152365)
- the compound affects carbohydrate metabolic process, in Tissues (PMID 36152365)
- [the compound affects carbohydrate metabolic process] which affects the abundance of Arabinose, in Tissues (PMID 36152365)
- [the compound affects carbohydrate metabolic process] which affects the abundance of D-altrose, in Tissues (PMID 36152365)
- [the compound affects carbohydrate metabolic process] which affects the abundance of Lactic Acid, in Tissues (PMID 36152365)
- [the compound affects carbohydrate metabolic process] which affects the abundance of L-talo-gamma-lactone, in Tissues (PMID 36152365)
- [the compound affects carbohydrate metabolic process] which affects the abundance of Maltose, in Tissues (PMID 36152365)
- [bisphenol A co-treated with the compound co-treated with bisphenol AF co-treated with bisphenol F] results in decreased cellular metabolic process, in Embryo, Nonmammalian (PMID 37418940)
- [bisphenol A co-treated with the compound] results in decreased cellular metabolic process, in Embryo, Nonmammalian (PMID 37418940)
- the compound results in decreased cellular metabolic process, in Embryo, Nonmammalian (PMID 37418940)
- the compound affects embryo development, in Embryo, Nonmammalian (PMID 36805134)
- [the compound affects embryo development] which affects embryonic body morphogenesis, in Embryo, Nonmammalian, Body Regions (PMID 36805134)
- [the compound affects embryo development] which affects heart development, in Embryo, Nonmammalian, Heart (PMID 36805134)
- the compound affects embryonic body morphogenesis, in Embryo, Nonmammalian, Body Regions (PMID 36805134)
- the compound affects heart development, in Embryo, Nonmammalian, Heart (PMID 36805134)
- the compound affects lipid metabolic process, in Tissues (PMID 36152365)
- [the compound affects lipid metabolic process] which affects the abundance of 11-octadecenoic acid, in Tissues (PMID 36152365)
- [the compound affects lipid metabolic process] which affects the abundance of Docosahexaenoic Acids, in Tissues (PMID 36152365)
- [the compound affects lipid metabolic process] which affects the abundance of glyceryl monostearate, in Tissues (PMID 36152365)
- [the compound affects lipid metabolic process] which affects the abundance of Inositol, in Tissues (PMID 36152365)
- [the compound affects lipid metabolic process] which affects the abundance of Myristic Acid, in Tissues (PMID 36152365)
- [the compound affects lipid metabolic process] which affects the abundance of Palmitic Acid, in Tissues (PMID 36152365)
- [bisphenol A co-treated with the compound] results in increased negative regulation of heart rate, in Embryo, Nonmammalian (PMID 37418940)
- the compound results in increased negative regulation of heart rate, in Embryo, Nonmammalian (PMID 37418940)
- [bisphenol A co-treated with the compound co-treated with bisphenol F co-treated with bisphenol AF] results in decreased P-type calcium transporter activity, in Embryo, Nonmammalian (PMID 37418940)
- the compound results in decreased P-type calcium transporter activity, in Embryo, Nonmammalian (PMID 37418940)
- the compound affects social behavior, in Embryo, Nonmammalian (PMID 36805134)

Compound: bisphenol B (MeSH C492482)
